Mup2 (MGI:MGI:97234)
GO-CAM causal activity model. Organism: Mus musculus.

Annotated activities:
- Mup2 has no recorded biological process [GO_REF:0000015]
Other statements:
- Mup2 (located in extracellular region) [PMID 2824995]